A mathematical model
Converted automatically from a diagram. The converter did not recognize some arrows, so a reaction below may stand for an inhibition or another kind of link.

Compartments: 
  Endoplasmic reticulum (size 1); default (size 1)

Species
- Fatty Acid [default]: symbol species_0; initial 0; CHEBI:57560
- RCDP2 [default]: symbol species_1; initial 0; OMIM:222765. AKA Rhizomelic chondrodysplasia punctata, type 2
- AGPS [default]: symbol species_2; initial 0; UniProt O00116 AGPS
- PEX7 [default]: symbol species_3; initial 0; UniProt O00628 PEX7. AKA peroxisomal import receptor for proteins, including AGPS [PMID:28523433]
- ac775 [default]: symbol species_4; initial 0
- RCDP4 [default]: symbol species_5; initial 0; OMIM:616154. AKA Rhizomelic chondrodysplasia punctata, type 4; PEROXISOMAL FATTY ACYL-CoA REDUCTASE 1 DISORDER
- Acyl-DHAP [
  Endoplasmic reticulum]: symbol species_6; initial 0
- RCDP3 [default]: symbol species_7; initial 0; OMIM:600121. AKA Rhizomelic chondrodysplasia punctata, type 3
- Acyl-CoA [default]: symbol species_8; initial 0
- UGT8 [
  Endoplasmic reticulum]: symbol species_9; initial 0; UniProt Q16880 UGT8
- Fatty Alcohol [default]: symbol species_10; initial 0
- Fatty acid biosynthesis [default]: symbol species_11; initial 0
- PEX16 [default]: symbol species_12; initial 0; UniProt Q9Y5Y5 PEX16
- Zellweger
syndrome [default]: symbol species_13; initial 0; OMIM:214100. AKA PEROXISOME BIOGENESIS DISORDER 1A
- RCDP5 [default]: symbol species_14; initial 0; OMIM:616716. AKA Rhizomelic chondrodysplasia punctata, type 5
- d3506 [default]: symbol species_15; initial 0
- FAR2 [default]: symbol species_16; initial 0; UniProt Q96K12 FAR2. AKA fatty acyl-CoA reductase.
- Alkyl-DHAP [
  Endoplasmic reticulum]: symbol species_17; initial 0
- LPIN3 [default]: symbol species_18; initial 0; UniProt Q9BQK8 LPIN3
- GAL3ST1 [
  Endoplasmic reticulum]: symbol species_19; initial 0; UniProt Q99999 GAL3ST1. EC 2.8.2.11
- UNIDENTIFIED [
  Endoplasmic reticulum]: symbol species_20; initial 0; EC 1.1.1.101. Putative EC number as found in RHGEA entry https://www.rhea-db.org/rhea/36175
- Acyl-CoA [
  Endoplasmic reticulum]: symbol species_21; initial 0
- Fatty alcohol [default]: symbol species_22; initial 0
- PexRAP  [
  Endoplasmic reticulum]: symbol species_23; initial 0; UniProt Q6IAN0 DHRS7B. AKA an acyl/alkyl DHAP reductase; "identified this gene as dhrs7b and renamed the protein PexRAP (for peroxisomal reductase activating PPARγ)" [PMID:28523433]
- PEX7 [default]: symbol species_24; initial 0; UniProt O00628 PEX7. AKA peroxisomal import receptor for proteins, including AGPS [PMID:28523433]
- ARSA [
  Endoplasmic reticulum]: symbol species_25; initial 0; UniProt P15289 ARSA
- PEX5L [default]: symbol species_26; initial 0; UniProt Q8IYB4 PEX5L. AKA Pex5 long isoform; "While both the long and short Pex5 isoforms recognize PTS1-containing proteins, Pex5L is a co-receptor with Pex7 for the import of PTS2-containing proteins, and its loss results only in impaired PTS2-tagged protein import" [PMID:28523433]. AGPS contains a PTS2 domain (type-2 peroxisomal targeting signal). [PMID:31751594]
- LPIN2 [default]: symbol species_27; initial 0; UniProt Q92539 LPIN2
- GalEAG [
  Endoplasmic reticulum]: symbol species_28; initial 0
- CEPT1 [
  Endoplasmic reticulum]: symbol species_29; initial 0; UniProt Q9Y6K0 CEPT1
- Coenzyme A [
  Endoplasmic reticulum]: symbol species_30; initial 0; CHEBI:15346
- Alkyl-DHAP [default]: symbol species_31; initial 0
- PE-O [
  Endoplasmic reticulum]: symbol species_32; initial 0
- PC-O [
  Endoplasmic reticulum]: symbol species_33; initial 0
- PEX19 [default]: symbol species_34; initial 0; UniProt P40855 PEX19
- GNPAT [default]: symbol species_35; initial 0; UniProt O15228 GNPAT. AKA glyceronephosphate O-acyltransferase
- ca68d [default]: symbol species_36; initial 0
- FAR1 [default]: symbol species_37; initial 0; UniProt Q8WVX9 FAR1. AKA fatty acyl-CoA reductase.
-   
  Peroxisome [default]: symbol species_38; initial 0
- Neonatal 
adrenoleukodystrophy [default]: symbol species_39; initial 0; OMIM:601539. AKA PEROXISOME BIOGENESIS DISORDER 1B; infantile Refsum disease
- PEX1 [default]: symbol species_40; initial 0; UniProt O43933 PEX1
- RCDP1 [default]: symbol species_41; initial 0; OMIM:215100. AKA Rhizomelic chondrodysplasia punctata, type 1
- PE-P [
  Endoplasmic reticulum]: symbol species_42; initial 0. AKA PE-Plasmalogen
- ACS [default]: symbol species_43; initial 0; EC 6.2.1.1. AKA acyl-CoA synthetase; composed of two subunits.
- Fatty acid [default]: symbol species_44; initial 0
- LPA-O [
  Endoplasmic reticulum]: symbol species_45; initial 0
- DHAP [default]: symbol species_46; initial 0; CHEBI:16108. aka dihydroxyacetone phosphate
- LPCAT1 [
  Endoplasmic reticulum]: symbol species_47; initial 0; UniProt Q8NF37 LPCAT1
- LPA [
  Endoplasmic reticulum]: symbol species_48; initial 0
- PEDS1 [
  Endoplasmic reticulum]: symbol species_49; initial 0; UniProt A5PLL7 PEDS1
- de2c8 [
  Endoplasmic reticulum]: symbol species_50; initial 0
- Coenzyme A [default]: symbol species_51; initial 0; CHEBI:15346
- Seminolipid [
  Endoplasmic reticulum]: symbol species_52; initial 0
- Acyl-DHAP [default]: symbol species_53; initial 0
- PA-O [
  Endoplasmic reticulum]: symbol species_54; initial 0
- DG-O [
  Endoplasmic reticulum]: symbol species_55; initial 0
- LPIN1 [default]: symbol species_56; initial 0; UniProt Q14693 LPIN1
- PEX3 [default]: symbol species_57; initial 0; UniProt P56589 PEX3

Reactions
1. id346b6b2e (biochemical reaction): Acyl-CoA [default] + DHAP [default] => Acyl-DHAP [default] + Coenzyme A [default] + RCDP2 [default]
   catalyst: GNPAT [default]
   rhea 17658, PMID 15687349
2. ec2cf (biochemical reaction): Fatty Acid [default] => Acyl-CoA [default]
   catalyst: ACS [default]
   PMID 28523433
   "fatty acids are first activated to fatty acyl-CoAs by an acyl-CoA synthetase (ACS) associated with the peroxisomal membrane." [PMID:28523433]
3. idacd5279 (biochemical reaction): Fatty acid biosynthesis [default] => Fatty Acid [default]
4. id89b595ca (biochemical reaction): PA-O [
  Endoplasmic reticulum] => DG-O [
  Endoplasmic reticulum]
   catalyst: de2c8 [
  Endoplasmic reticulum]
   rhea 36240, PMID 20231281
   Rhea ID matching based on EC-code overlap.
5. id547c9825: AGPS [default] <=> AGPS [default] + RCDP1 [default] + RCDP5 [default]
   stimulators: ac775 [default], PEX7 [default] (species_24)
   PMID 28523433
6. f1e09 (catalysis):   
  Peroxisome [default] => Zellweger
syndrome [default]
7. idcc72b26f (biochemical reaction): Acyl-CoA [default] => Fatty Alcohol [default] + RCDP4 [default]
   catalyst: d3506 [default]
   rhea 52717, PMID 28523433
8. bf12c: Fatty Alcohol [default] <=> Fatty alcohol [default]
9. idf42e2373 (biochemical reaction): Acyl-DHAP [
  Endoplasmic reticulum] => LPA [
  Endoplasmic reticulum]
   non-essential activator: PexRAP  [
  Endoplasmic reticulum]
   PMID 28523433
10. ida5792d8b (biochemical reaction): Alkyl-DHAP [
  Endoplasmic reticulum] => LPA-O [
  Endoplasmic reticulum]
   catalyst: UNIDENTIFIED [
  Endoplasmic reticulum]
   non-essential activator: PexRAP  [
  Endoplasmic reticulum]
   rhea 36176, PMID 28523433
11. idb10e74f9: ca68d [default] =>   
  Peroxisome [default]
   PMID 28523433
12. idf8f47395 (biochemical reaction): Seminolipid [
  Endoplasmic reticulum] => GalEAG [
  Endoplasmic reticulum]
   catalyst: ARSA [
  Endoplasmic reticulum]
   PMID 237979
13. idc9e9e1c1 (biochemical reaction): DG-O [
  Endoplasmic reticulum] => PC-O [
  Endoplasmic reticulum]
   catalyst: CEPT1 [
  Endoplasmic reticulum]
   rhea 36180, PMID 10191259
14. idf9afab91 (biochemical reaction): LPA-O [
  Endoplasmic reticulum] + Acyl-CoA [
  Endoplasmic reticulum] => PA-O [
  Endoplasmic reticulum] + Coenzyme A [
  Endoplasmic reticulum]
   catalyst: LPCAT1 [
  Endoplasmic reticulum]
   rhea 36236
15. id2aff6ec4 (biochemical reaction): PE-O [
  Endoplasmic reticulum] => PE-P [
  Endoplasmic reticulum]
   catalyst: PEDS1 [
  Endoplasmic reticulum]
   rhea 22957, PMID 32209662
16. idb6246d02 (biochemical reaction): DG-O [
  Endoplasmic reticulum] => PE-O [
  Endoplasmic reticulum]
   catalyst: CEPT1 [
  Endoplasmic reticulum]
   rhea 36188, PMID 10191259
17. idc96249f3 (biochemical reaction): DG-O [
  Endoplasmic reticulum] => GalEAG [
  Endoplasmic reticulum]
   catalyst: UGT8 [
  Endoplasmic reticulum]
   PMID 10801776
   Reaction does not seem to be represented in Rhea, nor linked from UniProt to Rhea.
18. d2247: Acyl-DHAP [default] <=> Acyl-DHAP [
  Endoplasmic reticulum]
   non-essential activator: PexRAP  [
  Endoplasmic reticulum]
   PMID 28523433
19. id4113891c (biochemical reaction): Acyl-DHAP [default] + Fatty alcohol [default] => Alkyl-DHAP [default] + Fatty acid [default] + RCDP3 [default]
   catalyst: AGPS [default]
   rhea 36172, PMID 8399344
20. id89f85d64: Alkyl-DHAP [default] <=> Alkyl-DHAP [
  Endoplasmic reticulum]
   non-essential activator: PexRAP  [
  Endoplasmic reticulum]
   PMID 28523433
21. id5f806a7a (biochemical reaction): GalEAG [
  Endoplasmic reticulum] => Seminolipid [
  Endoplasmic reticulum]
   catalyst: GAL3ST1 [
  Endoplasmic reticulum]
   rhea 41745, PMID 8830034
22. id3d7742d1: Acyl-CoA [default] <=> Acyl-CoA [default]
23. dae63 (catalysis):   
  Peroxisome [default] => Neonatal 
adrenoleukodystrophy [default]
24. db5b0 (catalysis): PEX5L [default] => RCDP5 [default]

This is WP5275 (SBML model, repository egonw/lipidmaps-wp-curation).

Publication: PMID 28523433

Ether lipid biosynthesis in humans.
Ether lipids (e.g. plasmalogens), are peroxisome-derived glycerophospholipids where the hydrocarbon chain at the sn-1 position of the glycerol backbone is attached by an ether bond (single bond between carbon and oxygen atom). Ether lipids are used to form non-lamellar inverted hexagonal structures in model membranes (indicating they could facilitate membrane fusion processes). Lipid raft microdomains (cholesterol-rich membrane regions involved in cellular signaling) rely on ether lipids for their organization and stability. [PMID:28523433].
The pathway knowledge depicted in this model stems from Robert C. Murphy, who endorsed version r123734.
Metabolic conversion missing an identifier from Rhea have been visualized with double line thickness.
[-:-] Unknown gpml interaction type: mim-translocation [-:-] Unknown gpml interaction type: mim-translocation [-:-] Unknown gpml interaction type: mim-translocation [LINE:id3d7742d1] Invalid interaction type. [LINE:bf12c] Invalid interaction type. [LINE:id547c9825] Invalid interaction type. [LINE:id89f85d64] Invalid interaction type. [LINE:d2247] Invalid interaction type. [ARROW:a2d38] Invalid interaction type "ARROW" as an output from reaction. [ARROW:id5e855469] Invalid interaction type "ARROW" as an output from reaction. [ARROW:c05fb] Invalid interaction type "ARROW" as an output from reaction. [ARROW:f13fc] Invalid interaction type "ARROW" as an output from reaction. [ARROW:fade0] Invalid interaction type "ARROW" as an output from reaction. [Label:b12d0] Label cannot be part of reaction. Tranforming to Unknown [Label:b81a0] Label cannot be part of reaction. Tranforming to Unknown [Label:daffe] Label cannot be part of reaction. Tranforming to Unknown [Label:ccfff] Label cannot be part of reaction. Tranforming to Unknown [Label:c65d7] Label cannot be part of reaction. Tranforming to Unknown [Label:b22a6] Label cannot be part of reaction. Tranforming to Unknown [Label:da0aa] Label cannot be part of reaction. Tranforming to Unknown [ Peroxisome:f2cf6] Shape can not be part of reaction. Tranforming to Unknown [-:-] Miriam data (PUBMED: 28523433) for id547c9825 already exists. Ignoring...